Kinetic measurements of one enzymatic reaction
Homo sapiens: propionyl-CoA carboxylase (EC 6.4.1.3), PCCA (P05165), PCCB (P05166), PCCA (P05165). Source: Isolation and characterization of propionyl-CoA carboxylase from normal human liver. Evidence for a protomeric tetramer of nonidentical subunits (PMID 6765947).
  - forward direction; tissue liver; rate law Michaelis-Menten; recombinant; pH 8, 37 °C; concentration(ATP) 0.002 M, Km(Butanoyl-CoA) 0.0012 M, concentration(Hydrogencarbonate) 0.01 M

Reaction: ATP + Hydrogencarbonate + Butanoyl-CoA <-> ADP + Phosphate + (S)-2-Ethyl-3-oxopropanoyl-CoA (SABIO-RK)
MetaNetX Reaction: MNXR129867